MNXR197921: reaction in the MetaNetX namespace

Reaction: NADH + H(+) + 4,4-dimethyl-5alpha-cholest-7-en-3beta-ol + O2 = 4beta-hydroxymethyl-4alpha-methyl-5alpha-cholest-7-en-3beta-ol + NAD(+) + H2O
Mass and charge balanced.
Compounds:
- NADH (MNXM10; chebi:57945), C21H27N7O14P2, charge -2, SMILES NC(=O)C1=CN([C@@H]2O[C@H](COP(=O)([O-])OP(=O)([O-])OC[C@H]3O[C@@H](N4C=NC5=C4N=CN=C5N)[C@H](O)[C@@H]3O)[C@@H](O)[C@H]2O)C=CC1
- H(+) (MNXM1; mnx:PROTON), H, charge 1, SMILES [H+]
- 4,4-dimethyl-5alpha-cholest-7-en-3beta-ol (MNXM728180; chebi:16455), C29H50O, charge 0, SMILES CC(C)CCC[C@@H](C)[C@H]1CC[C@H]2C3=CC[C@H]4C(C)(C)[C@@H](O)CC[C@]4(C)[C@H]3CC[C@]12C
- O2 (MNXM735438; chebi:15379), O2, charge 0, SMILES O=O
- 4beta-hydroxymethyl-4alpha-methyl-5alpha-cholest-7-en-3beta-ol (MNXM1370955; chebi:15717), C29H50O2, charge 0, SMILES CC(C)CCC[C@@H](C)[C@H]1CC[C@H]2C3=CC[C@@H]4[C@](C)(CC[C@H](O)[C@]4(C)CO)[C@H]3CC[C@]12C
- NAD(+) (MNXM8; chebi:57540), C21H26N7O14P2, charge -1, SMILES NC(=O)C1=CC=C[N+]([C@@H]2O[C@H](COP(=O)([O-])OP(=O)([O-])OC[C@H]3O[C@@H](N4C=NC5=C4N=CN=C5N)[C@H](O)[C@@H]3O)[C@@H](O)[C@H]2O)=C1
- H2O (WATER; mnx:WATER), H2O, charge 0, SMILES [H]O[H]

The same reaction in each source database:
- MetaCyc RXN-20096: 4,4-dimethyl-5alpha-cholest-7-en-3beta-ol + dioxygen + NADH + H+ => 4beta-hydroxymethyl-4alpha-methyl-5alpha-cholest-7-en-3beta-ol + H2O + NAD+
